Plscr2 (MGI:MGI:1270860)
Organism: Mus musculus
Type: Gene Ontology causal activity model

Annotated activities:
- Plscr2 has protein binding; input Krtap13-22 [physical interaction: PMID 11591653]